phytosphingosine
Mus musculus, Comparative Toxicogenomics Database, MeSH C012491

Effects on cell and tissue processes:
- Cadmium inhibits the reaction [[imidacloprid affects amine metabolic process] which results in increased abundance of phytosphingosine], in Liver (PMID 39842396)
- [imidacloprid affects amine metabolic process] which results in increased abundance of phytosphingosine, in Liver (PMID 39842396)
- [[sodium arsenate results in increased abundance of Arsenic] which affects amine metabolic process] which affects the abundance of phytosphingosine, in Serum (PMID 37759824)
- phytosphingosine results in decreased cell growth, in Lung, Cell Line, Tumor (PMID 37956922)
- phytosphingosine results in decreased cell population proliferation, in Spleen, Myeloid-Derived Suppressor Cells (PMID 37956922)
- phytosphingosine results in decreased cellular metabolic process, in Lung, Cell Line, Tumor (PMID 37956922)
- phytosphingosine affects creatinine metabolic process, in Serum (PMID 37956922)
- [phytosphingosine affects creatinine metabolic process] which results in increased abundance of Creatinine, in Serum (PMID 37956922)
- phytosphingosine results in increased necrotic cell death, in Lung, Cell Line, Tumor (PMID 37956922)
- [aristolochic acid I affects regulation of primary metabolic process] which results in increased abundance of phytosphingosine, in Testis (PMID 31009690)
- [diosbulbin B results in increased response to chemical] which results in increased abundance of phytosphingosine, in Liver (PMID 32148032)
